A mathematical model

Compartments: cytosol (size 1) GO:0005829; extracellular (size 1) GO:0005615; intravesicular (size 1) GO:0005790

Species
- EC [extracellular]: initial 0; CHEBI:29108; KEGG C00076
- Fraction_Inactive_Channels [cytosol]: initial 0; InterPro IPR000493
- Rho [cytosol]: initial 0; InterPro IPR016093; InterPro IPR000493
- Y [intravesicular]: initial 0.36; CHEBI:29108; KEGG C00076
- Z [cytosol]: initial 0; CHEBI:29108; KEGG C00076

Reactions
1. v2: Z [cytosol] => Y [intravesicular]
   rate = intravesicular * Vm2 * Z^2 / (K2^2 + Z^2)
   with Vm2 = 6.5, K2 = 0.1
   GO:0051481
2. v3: Y [intravesicular] => Z [cytosol]
   modifier: Rho [cytosol] (raises the rate)
   rate = cytosol * beta * Rho * a / d * Z^4 / (1 + a / d * Z^4) * Vm3 * Y^2 / (Ky^2 + Y^2)
   with Vm3 = 50, Ky = 0.2
   GO:0007204
3. v4: Y [intravesicular] => Z [cytosol]
   rate = cytosol * Kf * Y
   with Kf = 1
   GO:0007204
4. v5: Z [cytosol] => EC [extracellular]
   rate = extracellular * K * Z
   with K = 10
   GO:0051481
5. v6: Rho [cytosol] => Fraction_Inactive_Channels [cytosol]
   modifier: Z [cytosol] (raises the rate)
   rate = cytosol * Kd * Z^4 * Rho
   with Kd = 5000
   GO:0005220
6. v7: Fraction_Inactive_Channels [cytosol] => Rho [cytosol]
   rate = cytosol * Kr * (1 - Rho)
   with Kr = 5
   GO:0005220
7. vin: EC [extracellular] => Z [cytosol]
   rate = cytosol * (v0 + v1 * beta)
   with v0 = 1, v1 = 1
   GO:0006816, GO:0007204

Parameters
a = 40000; beta = 1; d = 100

This is borghans1 (SBML model, repository ICB-DCM/solverstudy).